# Non-canonical polycomb repressive complex 1.4, RING1-RYBP variant
Organism: Homo sapiens
Complex Portal accession: CPX-2273
Also called: ncPRC1.4 complex; Non-canonical PRC1 complex

E3 ubiquitin-protein ligase that acts as a transcriptional repressor by mediating the monoubiquitination of Lys-119 of histone H2A, compacting chromatin, stalling RNA polymerase II and transcriptionally silencing genes critical for development.

Properties: The RING1 and PCGF component associate through extensive contacts between partially hydrophilic surfaces of their RING fingers, forming a heterodimeric RING ubiquitin ligase.

Gene Ontology: chromatin (GO:0000785); heterochromatin formation (GO:0031507); PRC1 complex (GO:0035102); negative regulation of DNA-templated transcription (GO:0045892); histone ubiquitin ligase activity (H2A-K119 specific) (GO:0140862)

Components:
1. BMI1 (Polycomb complex protein BMI-1, UniProt P35226)
2. RING1 (E3 ubiquitin-protein ligase RING1, UniProt Q06587)
3. RYBP (RING1 and YY1-binding protein, UniProt Q8N488)

EC: 2.3.2.27
Evidence: biological system reconstruction evidence based on inference from background scientific knowledge used in manual assertion (ECO:0005547)
References: PMID 22325352, PMID 33202645